Relations of Homo sapiens FRMD8 in Comparative Toxicogenomics Database, through Pathway Commons
This database curates links between chemicals and genes. Its gene-to-gene pairs are inferred by rule, often only because both genes are linked to the same chemical, so the cited papers may not show a direct effect.

FRMD8 is affected by 5-aza-2'-deoxycytidine [PMID 23300844]; CGP 52608 [PMID 28238834]; Resveratrol [PMID 23557933]; Zinc deficiency [PMID 18593933]; aflatoxin B1 [PMID 30157460]; aldehyde [PMID 25014914]; aristolochic acid A [PMID 33212167]; atrazine [PMID 22378314, 31315571]; benzo[a]pyrene [PMID 27901495, 32234424]; benzo[e]pyrene [PMID 30157460]; butanal [PMID 26079696]; cadmium atom [PMID 24376830]; caffeine [PMID 35688186]; cisplatin [PMID 23300844, 27392435]; diuron [PMID 35967413]; doxorubicin [PMID 29803840]; ethyl methanesulfonate [PMID 23649840]; formaldehyde [PMID 23649840]; iron dichloride [PMID 35984750]; leflunomide [PMID 28988120]; methapyrilene [PMID 30157460]; methotrexate [PMID 24449571]; methyl methanesulfonate [PMID 23649840]; ozone [PMID 35430440]; paracetamol [PMID 22230336].
FRMD8 is affected by pentanal [PMID 26079696]; propanal [PMID 26079696]; silicon dioxide [PMID 25895662]; urethane [PMID 28818685]; valproic acid [PMID 23179753, 24935251].
FRMD8 is in a complex with RORA.